RORA,B,C and NR1D1 (REV-ERBA) regulate gene expression

Organism: Homo sapiens
Source: Reactome R-HSA-9933387

Both Retinoid-related orphan receptors (RORA, RORB, RORC) and the heme-binding nuclear receptor NR1D1 (REV-ERBA) bind ROR response elements (RREs, ROREs) in DNA (reviewed in Duez and Staels 2008, Cox and Takahashi 2019, Laothamatas et al. 2023). RORs and NR1D1 produce opposite effects, however: RORs recruit coactivators such as EP300 (p300) and PPARGC1A to activate transcription; NR1D1 recruits the corepressor NCOR1 and the histone deacetylase HDAC3 to repress transcription.
PMID: 31557726, 37708890, 18537094

Parent pathway: Circadian clock

Steps, following the curated links (steps without a link are placed after those that make their inputs):

(1) NR1D1 (REV-ERBA) binds heme, the NR1D1 gene, and recruits corepressors
Inputs: NCOR1 + NR1D1 + HDAC3 + ferriheme b + NR1D1 gene
Outputs: NR1D1:heme:Corepressors:NR1D1 gene
Compartment: nucleoplasm
NR1D1 (REV-ERBA) binds its own promoter and represses its own expression (Adelmant et al. 1996).
Where:
  NR1D1:heme:Corepressors:NR1D1 gene = complex of NR1D1 (REV-ERBA):heme:Corepressor, NR1D1 gene
  NR1D1 (REV-ERBA):heme:Corepressor = complex of NCOR1, NR1D1 (REV-ERBA):heme, HDAC3
  NR1D1 (REV-ERBA):heme = complex of NR1D1, ferriheme b
PMID: 8622974
Follows, from another pathway: NRID1 gene produces NRID1 (in Heme signaling)
Followed by: step 3

(2) RORA,C and coactivators bind the NR1D1 (REV-ERBA) gene
Inputs: 2 RORA,RORC + 2 NRIP1 + 2 PPARGC1A + NR1D1 gene + 2 EP300
Outputs: RORA,C:Coactivator:NR1D1 gene
Compartment: nucleoplasm
RORA binds the NR1D1 (REV-ERBA) promoter and activates transcription (Raspè et al. 2002, and inferred from mouse homologs). As inferred from mouse homologs, RORA binds ROR responsive elements (RREs, ROREs) in DNA and recruits the coactivators PGC-1alpha (PPARGC1A) and p300 (EP300, a histone acetylase).
Where:
  RORA,RORC = any of RORA, RORC
  RORA,C:Coactivator:NR1D1 gene = complex of 2 RORA,C:Coactivator, NR1D1 gene
  RORA,C:Coactivator = complex of RORA,RORC, NRIP1, PPARGC1A, EP300
PMID: 12377782
Follows, from another pathway: PPARGC1A gene produces PPARGC1A (in Transcriptional activation of mitochondrial biogenesis); Phosphorylated BMAL1:CLOCK positively regulates expression of RORA (in Phosphorylated BMAL1:CLOCK (ARNTL:CLOCK) activates expression of core clock genes)
Followed by: step 3

(3) RORA,C positively regulate expression and NR1D1 negatively regulates expression of NR1D1 (REV-ERBA)
Inputs: NR1D1 gene
Outputs: NR1D1
Compartment: nucleoplasm
Positive regulators: RORA,C:Coactivator:NR1D1 gene (active unit: RORA,RORC)
Inhibitors (-): NR1D1:heme:Corepressors:NR1D1 gene (active unit: NR1D1)
RORA and RORC bind ROR response elements (RREs, ROREs) in the NR1D1 promoter and enhance transcription (inferred from mouse homologs). NR1D1 binds its own promoter and negatively regulates expression (Adelmant et al. 1996). Transcription of the NR1D1 gene occurs on the opposite strand of the ERBA gene (Lazar et al.1990).
In the human brain, expression of NR1D1 peaks in the early morning, before the peak of PER1 expression (Li et al. 2013) and earlier than the peak of expression of mouse Nr1d1.
PMID: 1971514, 23671070, 8622974

(4) NR1D1 (REV-ERBA) binds heme, the ELOVL3 gene, and recruits corepressors
Inputs: NCOR1 + NR1D1 + HDAC3 + ELOVL3 gene + ferriheme b
Outputs: NR1D1:heme:Corepressors:ELOVL3 gene
Compartment: nucleoplasm
As inferred from mouse homologs, REV-ERBA (NR1D1) binds the promoter of the ELOVL3 gene and represses transcription, possibly by recruiting corepressors. ELOVL3 encodes very long chain fatty acid elongase-3 which catalyzes the rate-limiting step of the elongation of very long (C20-C24) fatty acid chains (inferred from the mouse homolog in Tvrdik et al. 2000). In male mice but not female mice, expression of Elvol3 is circadian and peaks diurnally (Brolinson et al. 2008).
Where:
  NR1D1:heme:Corepressors:ELOVL3 gene = complex of NR1D1 (REV-ERBA):heme:Corepressor, ELOVL3 gene
PMID: 10791983, 18292190
Follows, from another pathway: NRID1 gene produces NRID1 (in Heme signaling)

(5) NR1D1 (REV-ERBA) binds heme, the PPARGC1A gene, and recruits corepressors
Inputs: NCOR1 + PPARGC1A gene + NR1D1 + HDAC3 + ferriheme b
Outputs: NR1D1:heme:Corepressors:PPARGC1A gene
Compartment: nucleoplasm
NR1D1 (REV-ERBA) binds heme and the promoter of the PGC-1alpha (PPARGC1A) gene (Wu et al. 2009). The REV-ERBA:heme complex recruits the corepressors NCoR and HDAC3 and represses transcription (Wu et al. 2009). PPARGC1A coactivates transcription by transcription factors to regulate genes such as PPARA, which is involved in mitochondrial biogenesis and energy metabolism (reviewed in .Desvergne and Wahli 1999, Sun et al. 2025).
Where:
  NR1D1:heme:Corepressors:PPARGC1A gene = complex of PPARGC1A gene, NR1D1 (REV-ERBA):heme:Corepressor
PMID: 10529898, 39513608, 19710360
Follows, from another pathway: NRID1 gene produces NRID1 (in Heme signaling)

(6) RORA and EP300 bind the Carnitine O-palmitoyltransferase 1 (CPT1A) gene
Inputs: RORA + CPT1A gene + EP300
Outputs: RORA:EP300:CPT1A gene
Compartment: nucleoplasm
As inferred from mouse homologs, RORA binds RRE DNA elements in the promoter of CPT1A and recruits the coactivators PGC-1alpha (PPARGC1A) and p300 (EP300, a histone acetylase) to enhance transcription of CPT1A, which encodes Carnitine O-palmitoyltransferase 1, an enzyme required for uptake and beta oxidation of fatty acids by mitochondria.
Where:
  RORA:EP300:CPT1A gene = complex of RORA, CPT1A gene, EP300
Follows, from another pathway: Phosphorylated BMAL1:CLOCK positively regulates expression of RORA (in Phosphorylated BMAL1:CLOCK (ARNTL:CLOCK) activates expression of core clock genes)
Followed by: step 7

(7) Expression of Carnitine O-palmitoyltransferase 1 CPT1A
Inputs: CPT1A gene [nucleoplasm]
Outputs: CPT1A [mitochondrial outer membrane]
Positive regulators: PPARA:RXRA Coactivator complex [nucleoplasm] | RORA:EP300:CPT1A gene [nucleoplasm]
The CPT1A gene is transcribed to yield mRNA and the mRNA is translated to yield protein (Britton et al. 1995, Johnson et al. 2002, Rakhshanderoo et al. 2009). As inferred from mouse homologs, RORA binds RRE DNA elements in the promoter of CPT1A and recruits the coactivators PGC-1alpha (PPARGC1A) and p300 (EP300, a histone acetylase) to enhance transcription of CPT1A. Regulation by RORA imparts circadian expression on CPT1A (Arnardottir et al. 2014), which encodes Carnitine O-palmitoyltransferase 1, an enzyme required for uptake and beta oxidation of fatty acids by mitochondria. Ppara, Rxra, and Per2 regulate the transcription of CPT1A (Chavan et al. 2016), which is important for food anticipatory activity in mice.
Where:
  PPARA:RXRA Coactivator complex = complex of Activated PPARA:RXRA, TBL1X, TBL1XR1, Coactivators of PPARalpha
  Activated PPARA:RXRA = complex of PPARA:fatty acid (Activated PPARA), RXRA, Peroxisome Proliferator Receptor Element (PPRE)
  PPARA:fatty acid (Activated PPARA) = complex of Ligands of PPARA, PPARA
  Ligands of PPARA = any of ALA, AA, EPA, LINA, Palm
  ALA = alpha-linolenic acid
  AA = arachidonate
  EPA = all-cis-5,8,11,14,17-icosapentaenoate
  LINA = linoleic acid
  Palm = hexadecanoate
  Coactivators of PPARalpha = any of CREBBP, CARM1, MED1, NCOA1, NCOA2, NCOA6, HELZ2, SMARCD3, TGS1, CHD9, BIL
  BIL = bilirubin(2-)
PMID: 25197809, 12505311, 26838474, 7892212, 19710929
Follows, from another pathway: Fatty acid ligands activate PPARA (in Regulation of lipid metabolism by PPARalpha)

(8) RORA and EP300 bind the SREBF1 (SREBP1) gene
Inputs: SREBF1 gene + RORA + EP300
Outputs: RORA:EP300:SREBF1 gene
Compartment: nucleoplasm
As inferred from mouse, RORA binds the promoter of the SREBF1 (SREBP1) gene and recruits coactivators to enhance transcription. SREBF1 is a regulator of sterol biosynthesis that interacts with the sterol sensors INSIG1 and INSIG2 in the endoplasmic reticulum membrane (reviewed in Eberle et al. 2004).
Where:
  RORA:EP300:SREBF1 gene = complex of SREBF1 gene, RORA, EP300
PMID: 15589694
Follows, from another pathway: Phosphorylated BMAL1:CLOCK positively regulates expression of RORA (in Phosphorylated BMAL1:CLOCK (ARNTL:CLOCK) activates expression of core clock genes)
Followed by: step 9

(9) Expression of SREBF1 (SREBP1)
Inputs: SREBF1 gene [nucleoplasm]
Outputs: SREBF1(1-1147) [endoplasmic reticulum membrane]
Positive regulators: RORA:EP300:SREBF1 gene [nucleoplasm]
The SREBF1 (SREBP1) gene is transcribed to yield mRNA and the mRNA is translated to yield protein. As inferred from mouse, RORA (ROR-alpha) enhances expression of SREBF1. The interaction of SREBF1 with sterol sensors INSIG1 and INSIG2 in the endoplasmic reticulum membrane regulates transactivation by SREBF1 of the genes involved in cholesterol biosynthesis (reviewed in Eberle et al. 2004).
PMID: 8156598, 9062340, 8402897, 15589694, 8060328

Members (25): CARM1, CHD9, CPT1A, CREBBP, ELOVL3, EP300, HDAC3, HELZ2, MED1, NCOA1, NCOA2, NCOA6, NCOR1, NR1D1, NRIP1, PPARA, PPARGC1A, RORA, RORC, RXRA, SMARCD3, SREBF1, TBL1X, TBL1XR1, TGS1